Reaction: H+ + NADPH + O2 + 3alpha,7alpha,12alpha-Trihydroxy-5beta-cholestane <-> H2O + NADP+ + 3alpha,7alpha,12alpha,26-Tetrahydroxy-5beta-cholestane (SABIO-RK)

Rattus norvegicus: cholestanetriol 26-monooxygenase (EC 1.14.15.15).
  - 3alpha,7alpha,12alpha-Trihydroxy-5beta-cholestane + NADPH + O2 + H+ => H2O + 3alpha,7alpha,12alpha,26-Tetrahydroxy-5beta-cholestane + NADP+; rate law Michaelis-Menten; pH 7.7, 30 °C; concentration(unknown compound) 2e-08 M, concentration(3alpha,7alpha,12alpha-Trihydroxy-5beta-cholestane) 3e-06 to 4e-05 M, Km(3alpha,7alpha,12alpha-Trihydroxy-5beta-cholestane) 4.5e-06 M, kcat 0.3867 s^-1, concentration(NADPH) 0.001 M
Rattus norvegicus: cholestanetriol 26-monooxygenase (EC 1.14.15.15). Source: Evidence for peroxisomal hydroxylase activity in rat liver (PMID 4026854).
  - O2 + H+ + NADPH + 3alpha,7alpha,12alpha-Trihydroxy-5beta-cholestane => 3alpha,7alpha,12alpha,26-Tetrahydroxy-5beta-cholestane + NADP+ + H2O; tissue liver; specific enz. activity 2.805e-10 ± 6.033e-11 mol s^-1 g^-1, concentration(3alpha,7alpha,12alpha-Trihydroxy-5beta-cholestane) 5e-05 M
  - H+ + 3alpha,7alpha,12alpha-Trihydroxy-5beta-cholestane + O2 + NADPH => NADP+ + H2O + 3alpha,7alpha,12alpha,26-Tetrahydroxy-5beta-cholestane; tissue liver; concentration(3alpha,7alpha,12alpha-Trihydroxy-5beta-cholestane) 3.7e-05 M, specific enz. activity 6.677e-10 ± 3.025e-10 mol s^-1 g^-1
  - H+ + 3alpha,7alpha,12alpha-Trihydroxy-5beta-cholestane + O2 + NADPH => H2O + 3alpha,7alpha,12alpha,26-Tetrahydroxy-5beta-cholestane + NADP+; tissue liver; specific enz. activity 5.842e-09 ± 5.305e-10 mol s^-1 g^-1, concentration(3alpha,7alpha,12alpha-Trihydroxy-5beta-cholestane) 5e-05 M
  - H+ + O2 + 3alpha,7alpha,12alpha-Trihydroxy-5beta-cholestane + NADPH => H2O + NADP+ + 3alpha,7alpha,12alpha,26-Tetrahydroxy-5beta-cholestane; tissue liver; specific enz. activity 3.28e-09 ± 1.022e-09 mol s^-1 g^-1, concentration(3alpha,7alpha,12alpha-Trihydroxy-5beta-cholestane) 3.7e-05 M
Rattus norvegicus: cholestanetriol 26-monooxygenase (EC 1.14.15.15), Cyp27a1 (P17178). Source: Evidence for peroxisomal hydroxylase activity in rat liver (PMID 4026854).
  - H+ + NADPH + O2 + 3alpha,7alpha,12alpha-Trihydroxy-5beta-cholestane => NADP+ + H2O + 3alpha,7alpha,12alpha,26-Tetrahydroxy-5beta-cholestane; tissue liver; specific enz. activity 3.406e-09 ± 2.557e-10 mol s^-1 g^-1, concentration(3alpha,7alpha,12alpha-Trihydroxy-5beta-cholestane) 5e-05 M
  - 3alpha,7alpha,12alpha-Trihydroxy-5beta-cholestane + H+ + NADPH + O2 => NADP+ + 3alpha,7alpha,12alpha,26-Tetrahydroxy-5beta-cholestane + H2O; tissue liver; concentration(3alpha,7alpha,12alpha-Trihydroxy-5beta-cholestane) 3.7e-05 M, specific enz. activity 5.442e-10 ± 1.643e-10 mol s^-1 g^-1